Type: phenotype
Organism: Homo sapiens

Curated causal relations that act on it:
1. AKT (protein family: AKT1, AKT2, AKT3) up-regulates [this phenotype] (indirect).
  Evidence (PMID 29269518; Homo sapiens, pancreatic cancer cell): Pancreatic ductal adenocarcinoma (PDAC) is characterized by extensive stroma and pathogenic modifications to the peripheral nervous system that elevate metastatic capacity. In this study, we show that the IL6-related stem cell–promoting factor LIF supports [this phenotype].Biological investigations showed that LIF promoted the differentiation of glial nerve sheath Schwann cells and induced their migration by activating JAK/STAT3/AKT signaling.
2. STAT3 (Signal transducer and activator of transcription 3) up-regulates [this phenotype] (indirect).
  Evidence (PMID 29269518; Homo sapiens, pancreatic cancer cell): Pancreatic ductal adenocarcinoma (PDAC) is characterized by extensive stroma and pathogenic modifications to the peripheral nervous system that elevate metastatic capacity. In this study, we show that the IL6-related stem cell–promoting factor LIF supports [this phenotype].Biological investigations showed that LIF promoted the differentiation of glial nerve sheath Schwann cells and induced their migration by activating JAK/STAT3/AKT signaling.

Regulated entity: PDAC-associated neural remodeling (PANR)
Identifier: SIGNOR-PH233